# seipin
KEGG ortholog K19365
Symbol: BSCL2

Diseases
- Hereditary spastic paraplegia (H00266)
- Congenital generalized lipodystrophy (H00419)
- Distal hereditary motor neuropathies (H00856)
- Progressive encephalopathy with or without lipodystrophy (H03121)

Functional classification
- KEGG Orthology (KO) > Brite Hierarchies > Protein families: genetic information processing > Membrane trafficking
- Membrane trafficking > Others > Specific organelles associated proteins > Lipid droplets

Genes in model organisms
- Homo sapiens (human): BSCL2
- Mus musculus (house mouse): Bscl2
- Drosophila melanogaster (fruit fly): Seipin
- Rattus norvegicus (rat): Bscl2
- Danio rerio (zebrafish): bscl2

Cross-references
- TC: 1.R.1.1.1

References
- Boutet E et al. Seipin deficiency alters fatty acid Delta9 desaturation and lipid droplet formation in Berardinelli-Seip congenital lipodystrophy. Biochimie 91:796-803 (2009) doi:10.1016/j.biochi.2009.01.011
- Tian Y et al. Tissue-autonomous function of Drosophila seipin in preventing ectopic lipid droplet formation. PLoS Genet 7:e1001364 (2011) doi:10.1371/journal.pgen.1001364
